Reaction: ATP + Alanine + tRNA(Pro) <-> Diphosphate + AMP + Alanyl-tRNA(Pro) (SABIO-RK)

Escherichia coli: proline---tRNA ligase (EC 6.1.1.15).
  - tRNA(Pro) + Alanine + ATP => AMP + Alanyl-tRNA(Pro) + Diphosphate; rate law Michaelis-Menten; pH 7.5, 25 °C; concentration(ATP) 0.003 M, concentration(Alanine) 0.01 to 0.58 M, concentration(unknown compound) 1e-06 to 4e-06 M, Km(Alanine) 0.216 M, kcat 0.035 s^-1